DTTP biosynthesis in Staphylococcus aureus (strain Newman)

Class: Pyrimidine metabolism

Member: Thymidylate synthase, gene thyA (NWMN_1338), UniProt A6QGX8, EC 2.1.1.45
  dUMP + (6R)-5,10-methylene-5,6,7,8-tetrahydrofolate = 7,8-dihydrofolate + dTMP [RHEA:12104]
  Location: Cytoplasm
  Function: Catalyzes the reductive methylation of 2'-deoxyuridine-5'-monophosphate (dUMP) to 2'-deoxythymidine-5'-monophosphate (dTMP) while utilizing 5,10-methylenetetrahydrofolate (mTHF) as the methyl donor and reductant in the reaction, yielding dihydrofolate (DHF) as a by-product. This enzymatic reaction provides an intracellular de novo source of dTMP, an essential precursor for DNA biosynthesis.
  Evidence for the pathway: by sequence model
